MNXR165259: reaction in the MetaNetX namespace

Reaction: GDP + H(+) + alpha-L-Fuc-(1->4)-2/3-O-Ac-alpha-L-Fuc-(1->3)-alpha-D-Glc-PP-Und = GDP-beta-L-fucose + 2/3-O-Ac-alpha-L-Fuc-(1->3)-alpha-D-Glc-PP-Und
Mass and charge balanced.
Compounds:
- GDP (MNXM1103285; chebi:58189), C10H12N5O11P2, charge -3, SMILES NC1=NC2=C(N=CN2[C@@H]2O[C@H](COP(=O)([O-])OP(=O)([O-])[O-])[C@@H](O)[C@H]2O)C(=O)N1
- H(+) (MNXM1; mnx:PROTON), H, charge 1, SMILES [H+]
- alpha-L-Fuc-(1->4)-2/3-O-Ac-alpha-L-Fuc-(1->3)-alpha-D-Glc-PP-Und (MNXM819623; metacycM:CPD0-2664), C75H122O21P2, charge -2, SMILES C/C=C(/C)CC/C=C(/C)CC/C=C(/C)CC/C=C(/C)CC/C=C(/C)CC/C=C(/C)CC/C=C(/C)CC/C=C(/C)CC/C=C(\C)CC/C=C(\C)CC/C=C(\C)COP(=O)([O-])OP(=O)([O-])O[C@H]1O[C@H](CO)[C@@H](O)[C@H](O[C@@H]2O[C@@H](C)[C@@H](O[C@@H]3O[C@@H](C)[C@@H](O)[C@@H](O)[C@@H]3O)[C@@H](O)[C@@H]2OC(C)=O)[C@H]1O
- GDP-beta-L-fucose (MNXM1364176; chebi:57273), C16H23N5O15P2, charge -2, SMILES C[C@@H]1O[C@H](OP(=O)([O-])OP(=O)([O-])OC[C@H]2O[C@@H](N3C=NC4=C3N=C(N)NC4=O)[C@H](O)[C@@H]2O)[C@@H](O)[C@H](O)[C@@H]1O
- 2/3-O-Ac-alpha-L-Fuc-(1->3)-alpha-D-Glc-PP-Und (MNXM819621; metacycM:CPD0-2661), C69H112O17P2, charge -2, SMILES C/C=C(/C)CC/C=C(/C)CC/C=C(/C)CC/C=C(/C)CC/C=C(/C)CC/C=C(/C)CC/C=C(/C)CC/C=C(/C)CC/C=C(\C)CC/C=C(\C)CC/C=C(\C)COP(=O)([O-])OP(=O)([O-])O[C@H]1O[C@H](CO)[C@@H](O)[C@H](O[C@@H]2O[C@@H](C)[C@@H](O)[C@@H](O)[C@@H]2OC(C)=O)[C@H]1O
EC numbers: 2.4.1

The same reaction in each source database:
- MetaCyc RXN0-7343: GDP-beta-L-fucose + 2/3-O-Ac-alpha-L-Fuc-(1->3)-alpha-D-Glc-PP-Und => alpha-L-Fuc-(1->4)-2/3-O-Ac-alpha-L-Fuc-(1->3)-alpha-D-Glc-PP-Und + GDP + H+
